# Cartilage oligomeric matrix protein (gene COMP, UniProt P49747, HMDBP02410, locus 19p13.1); also called COMP, TSP5, Thrombospondin-5

Organism: Homo sapiens
Type: enzyme
Location: Secreted; extracellular space; extracellular matrix
General function: Involved in calcium ion binding
Specific function: May play a role in the structural integrity of cartilage via its interaction with other extracellular matrix proteins such as the collagens and fibronectin. Can mediate the interaction of chondrocytes with the cartilage extracellular matrix through interaction with cell surface integrin receptors. Could play a role in the pathogenesis of osteoarthritis. Potent suppressor of apoptosis in both primary chondrocytes and transformed cells. Suppresses apoptosis by blocking the activation of caspase-3 and by inducing the IAP family of survival proteins (BIRC3, BIRC2, BIRC5 and XIAP). Essential for maintaining a vascular smooth muscle cells (VSMCs) contractile/differentiated phenotype under physiological and pathological stimuli. Maintains this phenotype of VSMCs by interacting with ITGA7
Domains: EGF_CA (PF07645), TSP_3 (PF02412), TSP_C (PF05735)

## Associated metabolites
Calcium (PMID 17588949)

## Gene Ontology
Component: extracellular region
Function: ion binding; calcium ion binding; binding; metal ion binding; cation binding
Process: cell adhesion; cellular process

## References
PMID 15489334, PMID 15057824, PMID 17588949, PMID 12225811, PMID 7713493, PMID 7670472, PMID 10852928, PMID 11084047, PMID 15075323, PMID 16051604, PMID 16542502, PMID 16611630, PMID 17993464, PMID 7670471, PMID 9021009, PMID 9184241, PMID 9463320, PMID 9921895, PMID 9452026, PMID 9452063, PMID 11746045, PMID 11746044, PMID 11565064